OVCH2
Organism: Homo sapiens
Identifier: Q7RTZ1
Protein name: Ovochymase-2

Regulation collected from pathway and interaction resources:
E2F4 (Transcription factor E2F4) regulates transcription of OVCH2 [HTRIdb; PMID 17531812]

Intercellular roles and location: ecm, secreted